Whole body adaptation to stress following activation of CRHR2 by UCN2, leading to signaling via G-alpha-s ("stimulatory", activating adenylate cyclase) (Human).
Organism: Homo sapiens
Type: Gene Ontology causal activity model

Steps, upstream to downstream:
1. neuropeptide hormone activity, enabled by UCN2 [PMID 11329063]
   input: CRHR2 [PMID 11329063]
   occurs in: extracellular region [PMID 11329063]
   part of: general adaptation syndrome [GO_REF:0000024]
   directly positively regulates (+) step 2 (CRHR2 G protein-coupled peptide receptor activity) [PMID 32004469]
2. G protein-coupled peptide receptor activity, enabled by CRHR2 [PMID 11329063]
   input: GNAS [PMID 32004470]
   occurs in: plasma membrane [PMID 22689579]
   part of: adenylate cyclase-activating G protein-coupled receptor signaling pathway (part of general adaptation syndrome) [PMID 11329063]
   directly positively regulates (+) step 3 (GNAS G protein activity) [PMID 37963465]
3. G protein activity, enabled by GNAS [PMID 17110384]
   occurs in: cytoplasmic side of plasma membrane [PMID 12135370]
   part of: adenylate cyclase-activating G protein-coupled receptor signaling pathway [PMID 32698187]
   directly positively regulates (+) step 4 (ADCY6 adenylate cyclase activity) [PMID 17110384]
4. adenylate cyclase activity, enabled by ADCY6 [PMID 17916776, PMID 23842570]
   output: 3',5'-cyclic AMP [PMID 17916776, PMID 23842570]
   part of: adenylate cyclase-activating G protein-coupled receptor signaling pathway [PMID 17110384]

Gene products: ADCY6, CRHR2, GNAS, UCN2